Automatic matches of the figure's words to Homo sapiens gene names (unchecked): VDR, CYP27B1, RXRB, RXRA, RXRG

Caption: Vitamin D receptor (VDR)‐mediated actions of vitamin D: genomic and non‐genomic (rapid response) cellular signalling. 1,25(OH)2D interacts with caveolae‐associated VDR to activate second messengers systems, including protein kinase C, phosphatidylinositol phosphate kinase, phospholipase C, or opening of the voltage‐gated chloride channels or calcium channels, to generate non‐genomic responses. In the genomic pathway, 1,25(OH)2D associates with the retinoic acid receptor (RXR) and the trimeric complex (1,25(OH)2D‐VDR‐RXR) binds to the DNA in special sites called ‘vitamin D responsive elements’ (VDRE) to stimulate or inhibit the transcription of various genes. 1,25(OH)2D can locally be produced in an auto‐paracrine or paracrine way.
Paper: Vitamin D, a modulator of musculoskeletal health in chronic kidney disease. Pablo Molina, et al. J Cachexia Sarcopenia Muscle. 2017 Oct;8(5):686-701. PMC5659055, F1
Pathway figure: Vitamin D receptor (VDR)‐mediated actions of vitamin D: genomic and non‐genomic (rapid response) cellular signalling
